Reaction class: C1a-C1x:*-C1y:C5a-C1z; C5a-C1z:*-O2x:C1a+C6a+O5a-C1x+C6a+O1a
KEGG reaction class RC00600 (atom-type changes at the reaction centre, the different atoms and the matched atoms)

[Substrate-product pairs]
- Pyruvate / N-Acetylneuraminate

[Reactions]
- N-Acetylneuraminate <=> N-Acetyl-D-mannosamine + Pyruvate (R01811)

[Orthologs]
- N-acetylneuraminate lyase [EC:4.1.3.3] (K01639)
